Organism: Bacillus anthracis (strain CDC 684 / NRRL 3495)

Member: D-alanine--D-alanyl carrier protein ligase, gene dltA (BAMEG_3204), UniProt C3LAH8, EC 6.2.1.54
  holo-[D-alanyl-carrier protein] + D-alanine + ATP = D-alanyl-[D-alanyl-carrier protein] + AMP + diphosphate [RHEA:55132]
  Location: Cytoplasm
  Evidence for the pathway: by sequence model
Member: D-alanyl carrier protein, gene dltC (BAMEG_3206), UniProt C3LAI0
  Location: Cytoplasm
  Function: Carrier protein involved in the D-alanylation of lipoteichoic acid (LTA). The loading of thioester-linked D-alanine onto DltC is catalyzed by D-alanine--D-alanyl carrier protein ligase DltA. The DltC-carried D-alanyl group is further transferred to cell membrane phosphatidylglycerol (PG) by forming an ester bond, probably catalyzed by DltD. D-alanylation of LTA plays an important role in modulating the properties of the cell wall in Gram-positive bacteria, influencing the net charge of the cell wall.
  Evidence for the pathway: by sequence model

Pathway: lipoteichoic acid biosynthesis (cell wall biogenesis) in Bacillus anthracis (strain CDC 684 / NRRL 3495).
